11 reactions in ModelSEED biochemistry, ordered through shared intermediates.

1. rxn00214 | UDP-glucose 4-epimerase | UDP-glucose <=> UDP-galactose | EC 5.1.3.2; dG'0 -0.7 +/- 0.0 kcal/mol (openTECR)
2. rxn27412 | UDP-glucose epimerase | UDP-GLUCOSE <=> UDP-galactose | EC 5.1.3.2; dG'0 -0.7 +/- 0.0 kcal/mol (openTECR)
3. rxn00701 | UDP-glucose:alpha-D-galactose-1-phosphate uridylyltransferase | UDP-glucose + D-Galactose 1-phosphate <=> UDP-galactose + Glucose-1-phosphate | EC 2.7.7.12; dG'0 0.2 +/- 0.3 kcal/mol (openTECR)
4. rxn00704 | alpha-D-Glucose 1-phosphate 1,6-phosphomutase | Glucose-1-phosphate <=> D-glucose-6-phosphate | EC 5.4.2.2, 5.4.2.5; dG'0 -1.7 +/- 0.6 kcal/mol (openTECR)
5. rxn41230 | unnamed reaction | (nothing) => beta D-Galactose | EC 5.1.3.3
6. rxn19128 | D-galactose 1-epimerase | beta D-Galactose <=> alpha-D-Galactose | EC 5.1.3.3; dG'0 -0.5 +/- 0.0 kcal/mol (openTECR)
7. rxn15121 | ATP:D-galactose 1-phosphotransferase | ATP + alpha-D-Galactose <=> ADP + H+ + D-Galactose 1-phosphate | EC 2.7.1.6; dG'0 -1.9 +/- 0.0 kcal/mol (openTECR)
8. rxn19753 | UDP-glucose:alpha-D-galactose-1-phosphate uridylyltransferase | D-Galactose 1-phosphate + UDP-GLUCOSE <=> UDP-galactose + Glucose-1-phosphate | EC 2.7.7.12; dG'0 0.2 +/- 0.3 kcal/mol (openTECR)
9. rxn20583 | phosphoglucose mutase | Glucose-1-phosphate <=> alpha-D-Glucose 6-phosphate | EC 5.4.2.2; dG'0 -1.7 +/- 0.6 kcal/mol (openTECR)
10. rxn45945 | unnamed reaction | UDP-glucose <=> UDP-D-galactopyranose | EC 5.1.3.2; dG'0 -0.7 +/- 0.0 kcal/mol (openTECR)
11. rxn37681 | Hexose-1-phosphate uridylyltransferase | UDP-glucose + D-Galactose 1-phosphate <=> Glucose-1-phosphate + UDP-D-galactopyranose | EC 2.7.7.12

Name of this MetaCyc pathway: D-galactose degradation I (Leloir pathway)
Classes: Galactose Degradation; Sugar Degradation; Carbohydrate Degradation; Degradation/Utilization/Assimilation
Contains: UDP-α-D-galactose biosynthesis